Caption: Similarities in human and animal HFpEF pathophysiology. Metabolic stress and hypertensive stress impaired cardiomyocyte functionality. Obesity favors dyslipidemia, which leads to NO reduction and finally a reduced PKG activity by the NO-sGC-cAMP pathway. Reduced PKG activity is correlated with a decreased N2B phosphorylation. On the contrary, PKC activity is increased in HFpEF disease leading to an increased phosphorylation state of the titin’s PEVK domain. Moreover, reduced NO bioavailability promotes fibroblasts and myofibroblasts proliferation. These latter interact with infiltrated macrophages which are linked with the inflammatory state. Indeed, obesity favors systemic inflammation with an increased concentrations of IL-6 and TNF-α. Increased plasma levels of Il-6 and TNF-α impair gene expression as well as the correct folding of proteins by the iNOS-IRE1α-XBP1 pathway. Both obesity and diabetes comorbidities are linked with insulin resistance, neurohormonal and cytokine imbalance affecting the cardiomyocyte environment. Finally, aging alters mitochondrial function by increased ROS production. ROS impact on mitochondrial DNA, mitochondrial proteins, and TCA cycle. Impairment of TCA cycle is also due to the increased mitochondrial Ca2+ concentration. Impairment of the TCA cycle leads to an increased Acetyl-CoA concentration, due to a decreased expression of mitochondrial deacetylase Sirt3, and results in hyperacetylation of mitochondrial proteins. Furthermore, increased mitochondrial Ca2+ concentration results in increased PLB activity, which inhibits SERCA and promotes cytosolic Ca2+ accumulation, which passes into the mitochondria via the MCU. Altogether, these pathways lead to a deterioration of the cardiomyocyte state by promoting hypertrophy, stiffness, and diastolic dysfunction. NO: nitric oxide, PKG: protein kinase G, sGC: soluble guanylate cyclase, cAMP: cyclic adenosine monophosphate, PKC: protein kinase C, PEVK domain: proline-glutamate-valine-lysine domain, Il-6: interleukine 6, TNF-α: tumor necrosis factor α, iNOS: inducible nitric oxide synthase, IRE1α: inositol requiring endoribonuclease 1α, XBP1: X-box binding protein 1, ROS: reactive oxygen species, TCA: tricarboxylic acid, Ca2+: calcium, SERCA: sarcoplasmic/endoplasmic reticulum calcium ATPase, PLB: phospholamban, MCU: mitochondrial calcium uniporter, Ac: acetyl group, Sirt3: Sirtuin 3, SR: sarcoplasmic reticulum, MT: mitochondria, mt: mitochondrial, PDE5A: phosphodiesterase type 5A, P: group phosphate.
Paper: The Cardiomyocyte in Heart Failure with Preserved Ejection Fraction—Victim of Its Environment?. Angela Rocca, et al. Cells. 2022 Mar;11(5):867. PMC8909081, F1
Pathway figure: Cardiomyocyte in Heart Failure with Preserved Ejection Fraction—Victim of Its Environment?
